Pathway: geranylgeranyl diphosphate biosynthesis
Organism: Catharanthus roseus (Madagascar periwinkle) (Vinca rosea)

Class: Isoprenoid biosynthesis

Sub-pathway: geranylgeranyl diphosphate from farnesyl diphosphate and isopentenyl diphosphate
Step 1 of 1: Geranylgeranyl pyrophosphate synthase, chloroplastic, gene GGPS1, UniProt Q42698, EC 2.5.1.-, 2.5.1.1, 2.5.1.29, 2.5.1.10
  isopentenyl diphosphate + dimethylallyl diphosphate = (2E)-geranyl diphosphate + diphosphate [RHEA:22408]
  isopentenyl diphosphate + (2E)-geranyl diphosphate = (2E,6E)-farnesyl diphosphate + diphosphate [RHEA:19361]
  isopentenyl diphosphate + (2E,6E)-farnesyl diphosphate = (2E,6E,10E)-geranylgeranyl diphosphate + diphosphate [RHEA:17653]
  Cofactors: Mg(2+)
  Location: Plastid, chloroplast
